Large neutral amino acids transporter small subunit 4 (gene SLC43A2, UniProt Q8N370, HMDBP05548, locus 17p13.3); also called L-type amino acid transporter 4, Solute carrier family 43 member 2

Organism: Homo sapiens
Location: Membrane; Multi-pass membrane protein
General function: Involved in transmembrane transport
Specific function: Sodium-, chloride, pH-independent high affinity transport of large neutral amino acids
Domains: MFS_1 (PF07690)

Associated metabolites:
Chloride ion; Sodium

Gene Ontology:
Process: establishment of localization; transmembrane transport; transport

References:
PMID 14702039, PMID 15489334, PMID 18669648, PMID 15498874, PMID 15659399